NR1H4 (nuclear receptor subfamily 1 group H member 4)
Homo sapiens, OmniPath curated transcription factor targets

Targets, with the resources that list them (21):
- ABCB11 (ATP binding cassette subfamily B member 11): ARACNe-GTEx, CollecTRI, DoRothEA, DoRothEA-A, ExTRI, GEREDB, HTRI, HTRIdb, IntAct, KEGG, NTNU.Curated, TRRUST; PMID 11387316, 11870371, 12052824, 12135489, 15471871, 16371446, 16819395, 17135343 and 5 more
- ABCB4 (ATP binding cassette subfamily B member 4): CollecTRI, DoRothEA, GEREDB, KEGG, NTNU.Curated, SIGNOR, TRRUST; PMID 14527955, 20422497
- ABCC4 (ATP binding cassette subfamily C member 4 (PEL blood group)): CollecTRI, DoRothEA, ExTRI, JASPAR, TRRUST; PMID 21296199, 22291955
- CYP7A1 (cytochrome P450 family 7 subfamily A member 1): CollecTRI, DoRothEA, ExTRI, GEREDB, TRRUST; PMID 10334992, 10673288, 10753890, 11518759, 12062085, 14684751, 15817812, 17054913 and 12 more
- DCN (decorin): CollecTRI, DoRothEA, ExTRI, GEREDB, TRRUST; PMID 18514055
- EDN1 (endothelin 1): CollecTRI, DoRothEA, ExTRI, GEREDB, TRRUST; PMID 16357303, 18006476
- FABP6 (fatty acid binding protein 6): CollecTRI, DoRothEA, DoRothEA-A, ExTRI, NTNU.Curated, PAZAR, TRRUST; PMID 10334992, 10514450, 10753890, 12479580, 15935148
- HSD3B2 (hydroxy-delta-5-steroid dehydrogenase, 3 beta- and steroid delta-isomerase 2): ARACNe-GTEx, CollecTRI, DoRothEA, ExTRI, GEREDB, TRRUST; PMID 19059462
- INS (insulin): CollecTRI, DoRothEA, ExTRI, TRRUST; PMID 16670091, 20060466
- KLF11 (KLF transcription factor 11): CollecTRI, DoRothEA, TRRUST; PMID 20060466
- KRT13 (keratin 13): CollecTRI, DoRothEA, ExTRI, TRRUST; PMID 21619550
- NFKB1 (nuclear factor kappa B subunit 1): CollecTRI, DoRothEA, TRRUST; PMID 21364590
- NR0B2 (nuclear receptor subfamily 0 group B member 2): ARACNe-GTEx, CollecTRI, DoRothEA, DoRothEA-A, ExTRI, JASPAR, KEGG, NTNU.Curated, PAZAR; PMID 11030332, 11518759, 11705994, 15692145, 15817812, 18842595, 20185821, 22345554 and 4 more
- NR1I2 (nuclear receptor subfamily 1 group I member 2): ARACNe-GTEx, CollecTRI, DoRothEA, GEREDB, TRRUST; PMID 16682417, 21476904
- PLTP (phospholipid transfer protein): CollecTRI, DoRothEA, ExTRI, NTNU.Curated, TRRUST; PMID 10998425, 11867625, 12454263, 22683342
- RELA (RELA proto-oncogene, NF-kB subunit): CollecTRI, DoRothEA, TRRUST; PMID 21364590
- SCARB1 (scavenger receptor class B member 1): CollecTRI, DoRothEA, ExTRI, GEREDB, TRRUST; PMID 16168958, 19620049, 19996107, 20956002, 22540009
- SLCO1B3 (solute carrier organic anion transporter family member 1B3): CollecTRI, DoRothEA, ExTRI, GEREDB, NTNU.Curated, TRRUST; PMID 12055601, 16741617
- STK11 (serine/threonine kinase 11): CollecTRI, DoRothEA, TRRUST; PMID 22265968
- UGT2B4 (UDP glucuronosyltransferase family 2 member B4): CollecTRI, DoRothEA, DoRothEA-A, ExTRI, HTRI, HTRIdb, TRRUST; PMID 12806625
- VEGFA (vascular endothelial growth factor A): CollecTRI, DoRothEA, TRRUST; PMID 21364590
